Functional Roles of Chemokine Receptor CCR2 and Its Ligands in Liver Disease
Functional Roles of Chemokine Receptor CCR2 and Its Ligands in Liver Disease. Shaoping She, et al. Front Immunol. 2022;13:812431. PMC8913720, F2

Involvement of the network of CCR2 and its ligands in regulation of immune mechanisms during liver injury, fibrosis and hepatocarcinogenesis. Sophisticated experimental mouse models of liver injury, fibrosis, and HCC revealed the complex interplay of different chemokines and liver cells. In the initial phase, upon hepatocyte injury, DAMPs activate KCs that in turn secrete inflammatory cytokines (TNF-α, IL-1β), which contribute to further hepatocyte injury and release chemokines including, CCL2, CCL7, CCL16, and PSMP. CCL2, CCL7, and PSMP promote the recruitment of CCR2+ circulating monocytes into the injured liver, where they develop into inflammatory, angiogenic, and fibrogenic IMs. During chronic injury, these macrophages activate HSCs by secreting TGF-β and PDGF to become collagen-producing myofibroblasts responsible for excessive extracellular matrix (ECM) synthesis and deposition, promoting liver fibrosis development. In addition, CCL16 directly inhibits the activation of HSCs, and PSMP directly promotes the activation of HSCs during liver fibrosis. In the HCC tumor microenvironment, TANs and CAFs could recruit TAMs by secreting CCL2 and CCL7. TAMs, specifically the M2 phenotype, promoted tumor growth, invasiveness, and metastasis by suppressing CD8+ T lymphocyte responses and producing PD-L1, IL-6, G-CSF, TNF-α, TGF-β, and VEGF. Additionally, CCL2 could directly promote HCC progression through activation of the Hh pathway. CCL7 could directly enhance the mesenchymal phenotype of HCC cells and facilitate their migration and invasion through the TGF-β signaling pathway. CAF, cancer-associated fibroblast; DAMP, danger-associated molecular pattern; ECM, extracellular matrix; G-CSF, granulocyte-colony stimulating factor; HCC, hepatocellular carcinoma; HSC, hepatic stellate cell; IM, infiltrating macrophage; KC, Kupffer cell; LSEC, liver sinusoidal endothelial cell; PDGF, platelet-derived growth factor; PD-L1, programmed death-ligand 1; PSMP, PC3-secreted microprotein; TAM, tumor-associated macrophage; TAN, tumor-associated neutrophil; TNF-α, tissue necrosis factor α; TGF-β, transforming growth factor β; VEGF, vascular endothelial growth factor. (Figure created with BioRender.com).

Text mining of the figure suggests these Homo sapiens genes: IL1B, CCR2, CCL16, CCL2, NDUFA13, CCL7, TAM
